# Phosphatidylethanolamine Biosynthesis (SMP0029731, PW030608)

Organism: Homo sapiens
Category: Metabolite Pathway / Metabolic

## Description
Phosphatidylethanolamines (PE) are the second most abundant phospholipid in eukaryotic cell membranes, and contrary to phosphatidylcholine, it is concentrated with phosphatidylserine in the cell membrane's inner leaflet. In Homo sapiens, there exist two phosphatidylethanolamine biosynthesis pathways. In the visualization, all enzymes that are dark green in colour are membrane-localized. The first pathway synthesizes phosphatidylethanolamine from ethanolamine via the Kennedy pathway. First, the cytosol-localized enzyme choline/ethanolamine kinase catalyzes choline to convert to phosphocholine. Second, choline-phosphate cytidylyltransferase, localized to the endoplasmic reticulum membrane, catalyzes phosphocholine to convert to CDP-choline. Last, choline/ethanolaminephosphotransferase catalyzes phosphatidylcholine biosynthesis from CDP-choline. It requires either magnesium or manganese ions as cofactors. Phosphatidylethanolamine is also synthesized from phosphatidylserine at the mitochondrial inner membrane by phosphatidylserine decarboxylase. Phosphatidylserine, itself, is synthesized using a base-exchange reaction with phosphatidylcholine. This reaction is catalyzed by phosphatidylserine synthase which is located in the endoplasmic reticulum membrane.

## Reactions and transport
1. Phosphatidylcholine + L-Serine => an L-1-phosphatidylserine + Choline; enzyme: Phosphatidylserine synthase 1 (PTDSS1); EC 2.7.8.-; in Endoplasmic Reticulum Membrane
2. Transport: an L-1-phosphatidylserine [Endoplasmic Reticulum Membrane] => an L-1-phosphatidylserine [Mitochondrial Inner Membrane]
3. an L-1-phosphatidylserine => Carbon dioxide + an L-1-phosphatidylethanolamine; enzyme: Phosphatidylserine decarboxylase proenzyme (PISD); in Mitochondrial Inner Membrane
4. Transport: an L-1-phosphatidylethanolamine [Endoplasmic Reticulum Membrane] => an L-1-phosphatidylethanolamine [Mitochondrial Inner Membrane]
5. Ethanolamine + Adenosine triphosphate => Adenosine diphosphate + Hydrogen Ion + O-Phosphoethanolamine; enzyme: Choline kinase alpha (CHKA); EC 2.7.1.82; in Cytosol
6. O-Phosphoethanolamine + Cytidine triphosphate => CDP-Ethanolamine + Pyrophosphate; enzyme: Ethanolamine-phosphate cytidylyltransferase (PCYT2); EC 2.7.7.14; in Endoplasmic Reticulum Membrane
7. CDP-Ethanolamine + 1,2-diacyl-sn-glycerol => an L-1-phosphatidylethanolamine + Cytidine monophosphate; enzyme: Choline/ethanolaminephosphotransferase 1 (CEPT1); EC 2.7.8.1; in Endoplasmic Reticulum Membrane

## Linked pathways
Phosphatidylcholine Biosynthesis via Phosphatidylcholine

## Proteins
Phosphatidylserine synthase 1 (PTDSS1, P48651); Phosphatidylserine decarboxylase proenzyme (PISD, Q9UG56); Ethanolamine-phosphate cytidylyltransferase (PCYT2, Q99447); Choline/ethanolaminephosphotransferase 1 (CEPT1, Q9Y6K0); Choline kinase alpha (CHKA, P35790)

## Metabolites
1,2-diacyl-sn-glycerol; Adenosine diphosphate; Adenosine triphosphate; CDP-Ethanolamine; Carbon dioxide; Choline; Cytidine monophosphate; Cytidine triphosphate; Ethanolamine; Hydrogen Ion; L-Serine; O-Phosphoethanolamine; Phosphatidylcholine; Pyrophosphate; an L-1-phosphatidylethanolamine; an L-1-phosphatidylserine

## References
PMID 22791820, PMID 10893425, PMID 19915674, PMID 15461802, PMID 17974005, PMID 10591208, PMID 12216837, PMID 10191259, PMID 16710414, PMID 1618328, PMID 16554811